EC 2.3.1.5: arylamine N-acetyltransferase (BRENDA) (part 3 of 10)
Reaction: acetyl-CoA + an arylamine = CoA + an N-acetylarylamine

Hui, C.S.; Kuo, H.M.; Yu, C.S.; Li, T.M. Evidence for arylamine N-acetyltransferase activity in Klebsiella pneumoniae (2004), J. Microbiol. Immunol. Infect., 37, 208-215.
Organisms: Klebsiella pneumoniae
Natural substrates and products: no expression of NAT2
Substrates and products: acetyl-CoA + 2-aminofluorene -> CoA + 2-acetylaminofluorene; acetyl-CoA + 4-aminobenzoate -> CoA + 4-acetylaminobenzoate
Inhibitors (-): Cu2+; iodoacetamide (50% inhibition at 0.25 mM, 90% inhibition at 1.0 mM); Zn2+
KM: 2.42 mM for 4-Aminobenzoate; 2.92 mM for 2-Aminofluorene
Specific activity: 3.506 µmol/min/mg
Localisation: cytosol
Subunits: x * 44900, SDS-PAGE
Molecular weight: 44900 Da (x * 44900, SDS-PAGE)
pH optimum: 7 (activity with 2-aminofluorene and 4-aminobenzoate)
pH range: 5-9.5 (about 25% of maximal activity pH 5.0 and pH 9.5 with 2-aminofluorene as substrate, about 65% of maximal activity at pH 5.0 and at pH 9.5 with p-aminobenzoate as substrate)
Temperature optimum: 37 °C (activity with 2-aminofluorene and 4-aminobenzoate)
Temperature range: 4-60 °C (the enzyme is active in the range)
Purification: partial
Names used: NAT1

Summerscales, J.E.; Josephy, P.D. Human acetyl CoA:arylamine N-acetyltransferase variants generated by random mutagenesis (2004), Mol. Pharmacol., 65, 220-226.
Organisms: Homo sapiens
Substrates and products: acetyl-CoA + 2-aminofluorene -> CoA + 2-acetylaminofluorene
KM: 0.238 mM for 2-Aminofluorene (wild-type enzyme); 0.298 mM for 2-Aminofluorene (mutant enzyme I238T); 0.301 mM for 2-Aminofluorene (mutant enzyme 245I); 0.304 mM for 2-Aminofluorene (mutant enzyme W77R); 0.367 mM for 2-Aminofluorene (mutant enzyme K185N); 0.857 mM for 2-Aminofluorene (mutant enzyme N172I)
Variants: A54V (activity with 2-aminofluorene is about 10% of the wild-type activity); D251G (activity with 2-aminofluorene is about 15% of the wild-type activity); F202L (activity with 2-aminofluorene is about 20% of the wild-type activity); I238T (activity with 2-aminofluorene is about 30% of the wild-type activity, the KM-value for 2-aminofluorene is 1.3fold higher than the wild-type value); K185N (activity with 2-aminofluorene is about 35% of the wild-type activity, the KM-value for 2-aminofluorene is 1.5fold higher than the wild-type value); L181A (activity with 2-aminofluorene is about 80% of the wild-type activity); L194R (activity with 2-aminofluorene is about 30% of the wild-type activity); L40H (activity with 2-aminofluorene is about 5% of the wild-type activity); M205V (activity with 2-aminofluorene is about 40% of the wild-type activity); N172I (activity with 2-aminofluorene is about 20% of the wild-type activity, the KM-value for 2-aminofluorene is 3.6fold higher than the wild-type value); N245I (activity with 2-aminofluorene is about 85% of the wild-type activity, the KM-value for 2-aminofluorene is 1.3fold higher than the wild-type value); P96L (activity with 2-aminofluorene is slightly higher than wild-type activity); Q226R (activity with 2-aminofluorene is about 15% of the wild-type activity); T198A (activity with 2-aminofluorene is about 50% of the wild-type activity); T207S (activity with 2-aminofluorene is slightly higher than wild-type activity); V146A (activity with 2-aminofluorene is about 50% of the wild-type activity); W77R (activity with 2-aminofluorene is about 25% of the wild-type activity, the KM-value for 2-aminofluorene is 1.3fold higher than the wild-type value)
Names used: NAT2

Wang, H.; Vath, G.M.; Kawamura, A.; Bates, C.A.; Sim, E.; Hanna, P.E.; Wagner, C.R. Over-expression, purification, and characterization of recombinant human arylamine N-acetyltransferase 1 (2005), Protein J., 24, 65-77.
Organisms: Homo sapiens
Substrates and products: acetyl-CoA + 2-aminofluorene -> CoA + 2-acetylaminofluorene; acetyl-CoA + 4-aminobenzoic acid -> CoA + N-acetyl-4-aminobenzoic acid; acetyl-CoA + N-(4-aminobenzoyl)-L-glutamate -> CoA + N-(4-acetylaminobenzoyl)-L-glutamate
Inhibitors (-): dihydrofolic acid; folic acid (competitive); methotrexate (competitive)
Cloning: overexpression in Escherichia coli
Names used: NAT 1

Lo, H.H.; Chung, J.G. The effects of plant phenolics, caffeic acid, chlorogenic acid and ferulic acid on arylamine N-acetyltransferase activities in human gastrointestinal microflora (1999), Anticancer Res., 19, 133-139.
Organisms: Citrobacter koseri, Escherichia coli, Klebsiella aerogenes, Klebsiella pneumoniae, Pseudomonas aeruginosa
Substrates and products: acetyl-CoA + 2-aminofluorene -> CoA + N-acetyl-2-aminofluorene [Escherichia coli, Klebsiella aerogenes, Pseudomonas aeruginosa, Klebsiella pneumoniae, Citrobacter koseri]
Inhibitors (-): caffeic acid (4 mM, 65.3% suppression. Dose-dependent enzyme inhibition in cytosolic and intact cell examinations) [Citrobacter koseri]; caffeic acid (4 mM, 37.6% suppression. Dose-dependent enzyme inhibition in cytosolic and intact cell examinations) [Escherichia coli]; caffeic acid (4 mM, 37.9% suppression. Dose-dependent enzyme inhibition in cytosolic and intact cell examinations) [Klebsiella aerogenes]; caffeic acid (4 mM, 39.7% suppression. Dose-dependent enzyme inhibition in cytosolic and intact cell examinations) [Klebsiella pneumoniae]; caffeic acid (4 mM, 83.7% suppression. Dose-dependent enzyme inhibition in cytosolic and intact cell examinations) [Pseudomonas aeruginosa]; chlorogenic acid (dose-dependent enzyme inhibition in cytosolic and intact cell examinations) [Citrobacter koseri, Klebsiella aerogenes, Klebsiella pneumoniae, Pseudomonas aeruginosa]; chlorogenic acid (4mM, significant inhibitory effect for 4 hours. Dose-dependent enzyme inhibition in cytosolic and intact cell examinations) [Escherichia coli]; ferulic acid (4 mM, 46.5% suppression. Dose-dependent enzyme inhibition in cytosolic and intact cell examinations) [Citrobacter koseri]; ferulic acid (4 mM, 35.8% suppression. Dose-dependent enzyme inhibition in cytosolic and intact cell examinations) [Escherichia coli]; ferulic acid (4 mM, 41.4% suppression. Dose-dependent enzyme inhibition in cytosolic and intact cell examinations) [Klebsiella aerogenes]; ferulic acid (4 mM, 39.7% suppression. Dose-dependent enzyme inhibition in cytosolic and intact cell examinations) [Klebsiella pneumoniae]; ferulic acid (4 mM, 75.1% suppression. Dose-dependent enzyme inhibition in cytosolic and intact cell examinations) [Pseudomonas aeruginosa]
KM: 0.00019 mM for 2-Aminofluorene [Escherichia coli]; 0.00055 mM for 2-Aminofluorene [Pseudomonas aeruginosa]
Specific activity: Vmax 0.0034 [Escherichia coli]; Vmax 0.0293 [Pseudomonas aeruginosa]; 0.000162 µmol/min/mg (cytosol) [Escherichia coli]; 0.00068 µmol/min/mg (cytosol) [Klebsiella pneumoniae]; 0.00478 µmol/min/mg (cytosol) [Pseudomonas aeruginosa]

Lo, H.H.; Hsieh, S.E.; Tsai, K.J.; Chung, J.G. The effects of ellagic acid on arylamine N-acetyltransferase activity in the bacterium Pseudomonas aeruginosa (1999), Drug Chem. Toxicol., 22, 555-562.
Organisms: Pseudomonas aeruginosa
Protein: strain ATCC 27853
Substrates and products: acetyl-CoA + 2-aminofluorene -> CoA + N-acetyl-2-aminofluorene
Inhibitors (-): ellagic acid (48.9% to 80.3% inhibition of the enzyme activity in the intact cell, time- and dose-dependent inhibition, ellagic acid suppresses enzyme activity in six clinically isolated Pseudomonas aeruginosa strains)
KM: 0.000153 mM for 2-Aminofluorene
Specific activity: intact cell: 1.37 nmol/min/10 000 000 000 CFU; Vmax 2-aminofluorene: 0.01715, in the presence of ellagic acid: 0.001732; 0.000592 µmol/min/mg (cytosol, 37°C)

Delomenie, C.; Fouix, S.; Longuemaux, S.; Brahimi, N.; Bizet, C.; Picard, B.; Denamur, E.; Dupret, J.M. Identification and functional characterization of arylamine N-acetyltransferases in eubacteria: evidence for highly selective acetylation of 5-aminosalicylic acid (2001), J. Bacteriol., 183, 3417-3427.
Organisms: Achromobacter xylosoxidans, Achromobacter xylosoxidans 71.32, Aeromonas hydrophila, Aeromonas hydrophila 76.14, Bacteroides sp., Bacteroides sp. 100, Citrobacter amalonaticus, Citrobacter amalonaticus 82.89, Citrobacter farmeri, Citrobacter farmeri 104553, Citrobacter freundii, Citrobacter freundii 57.32, Citrobacter koseri, Citrobacter koseri 82.94, Escherichia coli, Escherichia coli 54.8, Escherichia coli K-12 MG1655, Helicobacter pylori, Helicobacter pylori 43579, Klebsiella oxytoca, Klebsiella oxytoca 103434, Klebsiella pneumoniae, Klebsiella pneumoniae 82.91, Klebsiella pneumoniae subsp. ozaenae, Klebsiella pneumoniae subsp. ozaenae 52.211, Klebsiella pneumoniae subsp. rhinoscleromatis, Klebsiella pneumoniae subsp. rhinoscleromatis 52.210, Morganella morganii, Morganella morganii A.231, Pasteurella multocida, Pasteurella multocida 103286, Plesiomonas shigelloides, Plesiomonas shigelloides 63.5, Proteus vulgaris, Proteus vulgaris 58.60, Providencia alcalifaciens, Providencia alcalifaciens 82.90, Pseudomonas aeruginosa, Pseudomonas aeruginosa 100720, Serratia marcescens, Serratia marcescens 103235, Shigella flexneri, Shigella flexneri 82.48, Vibrio cholerae serotype O1, Vibrio cholerae serotype O1 54.315, Homo sapiens, Salmonella enterica subsp. enterica serovar Typhimurium
Protein: NAT2 (P11245), NAT1 (P18440) (NAT2 (P11245): isoform NAT 2; NAT1 (P18440): isoform NAT 1) [Homo sapiens]; strain YG1024, strain TA98 1,8/DNP, strain TA1538, strain TA98, strain 60.62 [Salmonella enterica subsp. enterica serovar Typhimurium]
Substrates and products: acetyl-CoA + 2-aminofluorene -> CoA + N-acetyl-2-aminofluorene [Salmonella enterica subsp. enterica serovar Typhimurium, Escherichia coli, Pseudomonas aeruginosa, Serratia marcescens, Proteus vulgaris, Klebsiella pneumoniae, Helicobacter pylori, Aeromonas hydrophila, Citrobacter freundii, Morganella morganii, Citrobacter koseri, Bacteroides sp., Citrobacter amalonaticus, Vibrio cholerae serotype O1, Achromobacter xylosoxidans, Klebsiella oxytoca, Plesiomonas shigelloides, Klebsiella pneumoniae subsp. ozaenae, Shigella flexneri, Pasteurella multocida, Homo sapiens, Citrobacter farmeri, Klebsiella pneumoniae subsp. rhinoscleromatis, Providencia alcalifaciens, Escherichia coli 54.8, Aeromonas hydrophila 76.14, Klebsiella pneumoniae subsp. rhinoscleromatis 52.210, Citrobacter amalonaticus 82.89, Citrobacter freundii 57.32, Bacteroides sp. 100, Escherichia coli K-12 MG1655, Providencia alcalifaciens 82.90, Klebsiella pneumoniae subsp. ozaenae 52.211, Klebsiella pneumoniae 82.91, Helicobacter pylori 43579, Pseudomonas aeruginosa 100720, Plesiomonas shigelloides 63.5, Morganella morganii A.231, Pasteurella multocida 103286, Klebsiella oxytoca 103434, Shigella flexneri 82.48, Citrobacter koseri 82.94, Citrobacter farmeri 104553, Serratia marcescens 103235, Proteus vulgaris 58.60, Achromobacter xylosoxidans 71.32, Vibrio cholerae serotype O1 54.315]; acetyl-CoA + 4-aminosalicylic acid -> CoA + N-acetyl-4-aminosalicylic acid [Salmonella enterica subsp. enterica serovar Typhimurium, Escherichia coli, Pseudomonas aeruginosa, Serratia marcescens, Proteus vulgaris, Klebsiella pneumoniae, Helicobacter pylori, Aeromonas hydrophila, Citrobacter freundii, Morganella morganii, Citrobacter koseri, Bacteroides sp., Citrobacter amalonaticus, Vibrio cholerae serotype O1, Achromobacter xylosoxidans, Klebsiella oxytoca, Plesiomonas shigelloides, Klebsiella pneumoniae subsp. ozaenae, Shigella flexneri, Pasteurella multocida, Homo sapiens, Citrobacter farmeri, Klebsiella pneumoniae subsp. rhinoscleromatis, Providencia alcalifaciens, Escherichia coli 54.8, Aeromonas hydrophila 76.14, Klebsiella pneumoniae subsp. rhinoscleromatis 52.210, Citrobacter amalonaticus 82.89, Citrobacter freundii 57.32, Bacteroides sp. 100, Escherichia coli K-12 MG1655, Providencia alcalifaciens 82.90, Klebsiella pneumoniae subsp. ozaenae 52.211, Klebsiella pneumoniae 82.91, Helicobacter pylori 43579, Pseudomonas aeruginosa 100720, Plesiomonas shigelloides 63.5, Morganella morganii A.231, Pasteurella multocida 103286, Klebsiella oxytoca 103434, Shigella flexneri 82.48, Citrobacter koseri 82.94, Citrobacter farmeri 104553, Serratia marcescens 103235, Proteus vulgaris 58.60, Achromobacter xylosoxidans 71.32, Vibrio cholerae serotype O1 54.315]; acetyl-CoA + 5-aminosalicylic acid -> CoA + N-acetyl-5-aminosalicylic acid [Salmonella enterica subsp. enterica serovar Typhimurium, Escherichia coli, Pseudomonas aeruginosa, Serratia marcescens, Proteus vulgaris, Klebsiella pneumoniae, Helicobacter pylori, Aeromonas hydrophila, Citrobacter freundii, Morganella morganii, Citrobacter koseri, Bacteroides sp., Citrobacter amalonaticus, Vibrio cholerae serotype O1, Achromobacter xylosoxidans, Klebsiella oxytoca, Plesiomonas shigelloides, Klebsiella pneumoniae subsp. ozaenae, Shigella flexneri, Pasteurella multocida, Homo sapiens, Citrobacter farmeri, Klebsiella pneumoniae subsp. rhinoscleromatis, Providencia alcalifaciens, Escherichia coli 54.8, Aeromonas hydrophila 76.14, Klebsiella pneumoniae subsp. rhinoscleromatis 52.210, Citrobacter amalonaticus 82.89, Citrobacter freundii 57.32, Bacteroides sp. 100, Escherichia coli K-12 MG1655, Providencia alcalifaciens 82.90, Klebsiella pneumoniae subsp. ozaenae 52.211, Klebsiella pneumoniae 82.91, Helicobacter pylori 43579, Pseudomonas aeruginosa 100720, Plesiomonas shigelloides 63.5, Morganella morganii A.231, Pasteurella multocida 103286, Klebsiella oxytoca 103434, Shigella flexneri 82.48, Citrobacter koseri 82.94, Citrobacter farmeri 104553, Serratia marcescens 103235, Proteus vulgaris 58.60, Achromobacter xylosoxidans 71.32, Vibrio cholerae serotype O1 54.315]
Substrates and products: acetyl-CoA + p-aminobenzoic acid -> CoA + N-acetyl-p-aminobenzoic acid [Salmonella enterica subsp. enterica serovar Typhimurium, Escherichia coli, Pseudomonas aeruginosa, Serratia marcescens, Proteus vulgaris, Klebsiella pneumoniae, Helicobacter pylori, Aeromonas hydrophila, Citrobacter freundii, Morganella morganii, Citrobacter koseri, Bacteroides sp., Citrobacter amalonaticus, Vibrio cholerae serotype O1, Achromobacter xylosoxidans, Klebsiella oxytoca, Plesiomonas shigelloides, Klebsiella pneumoniae subsp. ozaenae, Shigella flexneri, Pasteurella multocida, Homo sapiens, Citrobacter farmeri, Klebsiella pneumoniae subsp. rhinoscleromatis, Providencia alcalifaciens, Escherichia coli 54.8, Aeromonas hydrophila 76.14, Klebsiella pneumoniae subsp. rhinoscleromatis 52.210, Citrobacter amalonaticus 82.89, Citrobacter freundii 57.32, Bacteroides sp. 100, Escherichia coli K-12 MG1655, Providencia alcalifaciens 82.90, Klebsiella pneumoniae subsp. ozaenae 52.211, Klebsiella pneumoniae 82.91, Helicobacter pylori 43579, Pseudomonas aeruginosa 100720, Plesiomonas shigelloides 63.5, Morganella morganii A.231, Pasteurella multocida 103286, Klebsiella oxytoca 103434, Shigella flexneri 82.48, Citrobacter koseri 82.94, Citrobacter farmeri 104553, Serratia marcescens 103235, Proteus vulgaris 58.60, Achromobacter xylosoxidans 71.32, Vibrio cholerae serotype O1 54.315]; acetyl-CoA + procainamide -> CoA + N-acetyl-2-procainamide [Salmonella enterica subsp. enterica serovar Typhimurium, Escherichia coli, Pseudomonas aeruginosa, Serratia marcescens, Proteus vulgaris, Klebsiella pneumoniae, Helicobacter pylori, Aeromonas hydrophila, Citrobacter freundii, Morganella morganii, Citrobacter koseri, Bacteroides sp., Citrobacter amalonaticus, Vibrio cholerae serotype O1, Achromobacter xylosoxidans, Klebsiella oxytoca, Plesiomonas shigelloides, Klebsiella pneumoniae subsp. ozaenae, Shigella flexneri, Pasteurella multocida, Homo sapiens, Citrobacter farmeri, Klebsiella pneumoniae subsp. rhinoscleromatis, Providencia alcalifaciens, Escherichia coli 54.8, Aeromonas hydrophila 76.14, Klebsiella pneumoniae subsp. rhinoscleromatis 52.210, Citrobacter amalonaticus 82.89, Citrobacter freundii 57.32, Bacteroides sp. 100, Escherichia coli K-12 MG1655, Providencia alcalifaciens 82.90, Klebsiella pneumoniae subsp. ozaenae 52.211, Klebsiella pneumoniae 82.91, Helicobacter pylori 43579, Pseudomonas aeruginosa 100720, Plesiomonas shigelloides 63.5, Morganella morganii A.231, Pasteurella multocida 103286, Klebsiella oxytoca 103434, Shigella flexneri 82.48, Citrobacter koseri 82.94, Citrobacter farmeri 104553, Serratia marcescens 103235, Proteus vulgaris 58.60, Achromobacter xylosoxidans 71.32, Vibrio cholerae serotype O1 54.315]; acetyl-CoA + sulfamethazine -> CoA + N-acetyl-sulfamethazine [Salmonella enterica subsp. enterica serovar Typhimurium, Escherichia coli, Pseudomonas aeruginosa, Serratia marcescens, Proteus vulgaris, Klebsiella pneumoniae, Helicobacter pylori, Aeromonas hydrophila, Citrobacter freundii, Morganella morganii, Citrobacter koseri, Bacteroides sp., Citrobacter amalonaticus, Vibrio cholerae serotype O1, Achromobacter xylosoxidans, Klebsiella oxytoca, Plesiomonas shigelloides, Klebsiella pneumoniae subsp. ozaenae, Shigella flexneri, Pasteurella multocida, Homo sapiens, Citrobacter farmeri, Klebsiella pneumoniae subsp. rhinoscleromatis, Providencia alcalifaciens]
Inhibitors (-): iodoacetamide [Citrobacter koseri, Pseudomonas aeruginosa]; iodoacetamide (strain YG1024) [Salmonella enterica subsp. enterica serovar Typhimurium]
KM: not detectable: 4-aminosalicylic-acid, pH 7.4, 37°C [Morganella morganii]; not detectable: 5-aminosalicylic acid [Serratia marcescens, Bacteroides sp., Klebsiella pneumoniae subsp. rhinoscleromatis]; not detectable: p-aminobenzoic acid [Citrobacter amalonaticus]; 0.0067 mM for 5-aminosalicylic acid (isoform NAT 1, pH 7.4, 37°C) [Homo sapiens]; 0.026 mM for 5-aminosalicylic acid (pH 7.4, 37°C) [Pseudomonas aeruginosa]; 0.044 mM for 2-Aminofluorene (pH 7.4, 37°C) [Pseudomonas aeruginosa]; 0.059 mM for sulfamethazine (strain 54.8, pH 7.4, 37°C) [Escherichia coli]; 0.061 mM for 5-aminosalicylic acid (pH 7.4, 37°C) [Citrobacter farmeri]; 0.064 mM for 2-Aminofluorene (pH 7.4, 37°C) [Citrobacter farmeri]; 0.07 mM for sulfamethazine (pH 7.4, 37°C) [Citrobacter farmeri]; 0.079 mM for 2-Aminofluorene (pH 7.4, 37°C) [Serratia marcescens]; 0.082 mM for 2-Aminofluorene (pH 7.4, 37°C) [Citrobacter amalonaticus]; 0.096 mM for 2-Aminofluorene (pH 7.4, 37°C) [Citrobacter koseri]; 0.106 mM for 2-Aminofluorene (pH 7.4, 37°C) [Helicobacter pylori]; 0.112 mM for 5-aminosalicylic acid (pH 7.4, 37°C) [Citrobacter amalonaticus]; 0.115 mM for sulfamethazine (pH 7.4, 37°C) [Citrobacter koseri]; 0.117 mM for 2-Aminofluorene (pH 7.4, 37°C) [Morganella morganii]; 0.117 mM for 5-aminosalicylic acid (strain 54.8, pH 7.4, 37°C) [Escherichia coli]; 0.121 mM for sulfamethazine (strain K-12, pH 7.4, 37°C) [Escherichia coli]; 0.127 mM for 2-Aminofluorene (strain 54.8, pH 7.4, 37°C) [Escherichia coli]; 0.141 mM for 2-Aminofluorene (pH 7.4, 37°C) [Klebsiella pneumoniae subsp. rhinoscleromatis]; 0.146 mM for sulfamethazine (pH 7.4, 37°C) [Klebsiella pneumoniae subsp. rhinoscleromatis]; 0.158 mM for 2-Aminofluorene (pH 7.4, 37°C) [Klebsiella oxytoca]; 0.158 mM for 5-aminosalicylic acid (pH 7.4, 37°C) [Citrobacter freundii]; 0.165 mM for 2-Aminofluorene (pH 7.4, 37°C) [Citrobacter freundii]; 0.184 mM for 5-aminosalicylic acid (isoform NAT 2, pH 7.4, 37°C) [Homo sapiens]; 0.205 mM for 2-Aminofluorene (strain K-12, pH 7.4, 37°C) [Escherichia coli]; 0.208 mM for 5-aminosalicylic acid (strain 60.62, pH 7.4, 37°C) [Salmonella enterica subsp. enterica serovar Typhimurium]; 0.21 mM for 5-aminosalicylic acid (pH 7.4, 37°C) [Citrobacter koseri]; 0.258 mM for 4-aminosalicylic acid (pH 7.4, 37°C) [Pseudomonas aeruginosa]; 0.283 mM for p-Aminobenzoic acid (strain 60.62, pH 7.4, 37°C) [Salmonella enterica subsp. enterica serovar Typhimurium]; 0.311 mM for 2-Aminofluorene (strain 60.62, pH 7.4, 37°C) [Salmonella enterica subsp. enterica serovar Typhimurium]; 0.347 mM for 5-aminosalicylic acid (pH 7.4, 37°C) [Klebsiella oxytoca]; 0.365 mM for 2-Aminofluorene (strain YG1024, pH 7.4, 37°C) [Salmonella enterica subsp. enterica serovar Typhimurium]; 0.397 mM for 2-Aminofluorene (strain TA98, pH 7.4, 37°C) [Salmonella enterica subsp. enterica serovar Typhimurium]; 0.404 mM for 2-Aminofluorene (strain TA1538, pH 7.4, 37°C) [Salmonella enterica subsp. enterica serovar Typhimurium]; 0.55 mM for sulfamethazine (pH 7.4, 37°C) [Serratia marcescens]; 0.86 mM for 4-aminosalicylic acid (pH 7.4, 37°C) [Citrobacter koseri]; 0.87 mM for p-Aminobenzoic acid (pH 7.4, 37°C) [Bacteroides sp.]; 1.16 mM for 4-aminosalicylic acid (strain K-12, pH 7.4, 37°C) [Escherichia coli]; 1.2 mM for p-Aminobenzoic acid (pH 7.4, 37°C) [Pseudomonas aeruginosa]; 1.24 mM for 4-aminosalicylic acid (strain 54.8, pH 7.4, 37°C) [Escherichia coli]; 1.79 mM for 4-aminosalicylic acid (pH 7.4, 37°C) [Citrobacter farmeri]; 2.2 mM for 4-aminosalicylic acid (pH 7.4, 37°C) [Citrobacter freundii]; 51.6 mM for p-Aminobenzoic acid (strain YG1024, pH 7.4, 37°C) [Salmonella enterica subsp. enterica serovar Typhimurium]
Specific activity: activity below 0.000000001 2-aminofluorene, 4-aminosalicylic acid, 5-aminosalicylic acid, procainamide, p-aminobenzoic acid, sulfamethazine, pH 7.4, 37°C [Proteus vulgaris, Achromobacter xylosoxidans, Providencia alcalifaciens]; activity below 0.000000001 2-aminofluorene, 4-aminosalicylic acid, 5-aminosalicylic acid, procainamide, sulfamethazine, pH 7.4, 37°C [Aeromonas hydrophila]; activity below 0.000000001 2-aminofluorene, 4-aminosalicylic acid, procainamide, sulfamethazine, pH 7.4, 37°C [Bacteroides sp.]; activity below 0.000000001 2-aminofluorene, 5-aminosalicylic acid, 4-aminosalicylic acid, p-aminobenzoic acid, activity below 0.000000006 procainamide, pH 7.4, 37°C [Shigella flexneri]; activity below 0.000000001 2-aminofluorene, not detectable 4-aminosalicylic acid, 5-aminosalicylic acid, procainamide, p-aminobenzoic acid, sulfamethazine, pH 7.4, 37°C [Pasteurella multocida]; activity below 0.000000001 4-aminosalicylic acid, procainamide, p-aminobenzoic acid, pH 7.4, 37°C [Serratia marcescens, Klebsiella oxytoca]; activity below 0.000000001 4-aminosalicylic acid, sulfamethazine, pH 7.4, 37°C [Citrobacter amalonaticus]; activity below 0.000000001 5-aminosalicylic acid, 4-aminosalicylic acid, p-aminobenzoic acid, procainamide, pH 7.4, 37°C [Klebsiella pneumoniae]; activity below 0.000000001 5-aminosalicylic acid, procainamide, p-aminobenzoic acid, sulfamethazine, pH 7.4, 37°C [Morganella morganii, Vibrio cholerae serotype O1]; activity below 0.000000001 p-aminobenzoic acid, procainamide, activity below 0.000000002 sulfamethazine, pH 7.4, 37°C [Citrobacter freundii]; activity below 0.000000001 procainamide, p-aminobenzoic acid, pH 7.4, 37°C [Citrobacter koseri, Citrobacter farmeri]; activity below 0.000000001 procainamide, sulfamethazine, pH 7.4, 37°C [Pseudomonas aeruginosa]; activity below 0.000000001 strain 60.62, 4-aminosalicylic acid, sulfamethazine, pH 7.4, 37°C [Salmonella enterica subsp. enterica serovar Typhimurium]; activity below 0.000000001 strain Ta1538, 4-aminosalicylic acid, p-aminobenzoic acid, sulfamethazine, procainamide, pH 7.4, 37°C, not detectable: 5-aminosalicylic acid [Salmonella enterica subsp. enterica serovar Typhimurium]; activity below 0.000000001 strain Ta1538, 4-aminosalicylic acid, sulfamethazine, procainamide, below 0.000000002 p-aminobenzoic acid, pH 7.4, 37°C, not detectable: 5-aminosalicylic acid [Salmonella enterica subsp. enterica serovar Typhimurium]; activity below 0.000000001 strain TA98 1,8/DNP, 2-aminofluorene, 5-aminosalicylic acid, 4-aminosalicylic acid, p-aminobenzoic acid, sulfamethazine, procainamide, pH 7.4, 37°C [Salmonella enterica subsp. enterica serovar Typhimurium]; activity below 0.000000001 strain YG1024, 4-aminosalicylic acid, procainamide, sulfamethazine, pH 7.4, 37°C [Salmonella enterica subsp. enterica serovar Typhimurium]; activity below 0.000000002 4-aminosalicylic acid, p-aminobenzoic acid, procainamide, sulfamethazine, not detectable 5-aminosalicylic acid, pH 7.4, 37°C [Klebsiella pneumoniae subsp. rhinoscleromatis]; activity below 0.000000002 5-aminosalicylic acid, activity below 0.000000001 2-aminofluorene, 4-aminosalicylic acid, sulfamethazine, p-aminobenzoic acid, pH 7.4, 37°C [Plesiomonas shigelloides]; activity below 0.000000002 5-aminosalicylic acid, activity below 0.000000001 4-aminosalicylic acid, procainamide, p-aminobenzoic acid, sulfamethazine, pH 7.4, 37°C [Helicobacter pylori]; below 0.000000001 5-aminosalicylic acid, procainamide, p-aminobenzoic acid, strain K-12, pH 7.4, 37°C [Escherichia coli]; below 0.000000003 sulfamethazine, below 0.000000001 procainamide, p-aminobenzoic acid, strain 54.8 pH 7.4, 37°C [Escherichia coli]; not detectable 5-aminosalicylic acid, 4-aminosalicylic acid, p-aminobenzoic acid, procainamide, sulfamethazine, pH 7.4, 37°C [Klebsiella pneumoniae subsp. ozaenae]; Vmax 0.00000298, isoform NAT 2, 5-aminosalicylic acid, pH 7.4, 37°C [Homo sapiens]; Vmax 0.001715, isoform NAT 1, 5-aminosalicylic acid, pH 7.4, 37°C [Homo sapiens]
Specific activity: 0.000000001 µmol/min/mg (2-aminofluorene, pH 7.4, 37°C) [Vibrio cholerae serotype O1]; 0.000000001 µmol/min/mg (strain K-12, sulfamethazine, pH 7.4, 37°C) [Escherichia coli]; 0.000000001 µmol/min/mg (sulfamethazine, pH 7.4, 37°C) [Klebsiella oxytoca]; 0.000000002 µmol/min/mg (2-aminofluorene, pH 7.4, 37°C) [Morganella morganii]; 0.000000002 µmol/min/mg (isoform NAT 2, p-aminobenzoic acid, pH 7.4, 37°C) [Homo sapiens]; 0.000000002 µmol/min/mg (p-aminobenzoic acid, pH 7.4, 37°C) [Aeromonas hydrophila]; 0.000000002 µmol/min/mg (sulfamethazine, pH 7.4, 37°C) [Serratia marcescens, Citrobacter farmeri]; 0.000000003 µmol/min/mg (sulfamethazine, pH 7.4, 37°C) [Citrobacter koseri, Shigella flexneri]; 0.000000004 µmol/min/mg (2-aminofluorene, pH 7.4, 37°C) [Serratia marcescens]; 0.000000004 µmol/min/mg (procainamide, pH 7.4, 37°C) [Citrobacter amalonaticus]; 0.000000004 µmol/min/mg (strain 54.8, 4-aminosalicylic acid, pH 7.4, 37°C) [Escherichia coli]; 0.000000005 µmol/min/mg (4-aminosalicylic acid, pH 7.4, 37°C) [Citrobacter freundii, Vibrio cholerae serotype O1]; 0.000000005 µmol/min/mg (p-aminobenzoic acid, pH 7.4, 37°C) [Citrobacter amalonaticus]; 0.000000005 µmol/min/mg (strain 60.62, p-aminobenzoic acid, pH 7.4, 37°C) [Salmonella enterica subsp. enterica serovar Typhimurium]; 0.000000006 µmol/min/mg (4-aminosalicylic acid, pH 7.4, 37°C) [Citrobacter farmeri]; 0.000000006 µmol/min/mg (5-aminosalicylic acid, pH 7.4, 37°C) [Serratia marcescens]; 0.000000006 µmol/min/mg (procainamide, pH 7.4, 37°C) [Plesiomonas shigelloides]; 0.000000006 µmol/min/mg (sulfamethazine, pH 7.4, 37°C) [Klebsiella pneumoniae, Klebsiella pneumoniae subsp. rhinoscleromatis]; 0.000000007 µmol/min/mg (2-aminofluorene, pH 7.4, 37°C) [Klebsiella pneumoniae subsp. ozaenae]; 0.000000008 µmol/min/mg (4-aminosalicylic acid, pH 7.4, 37°C) [Citrobacter koseri]; 0.00000001 µmol/min/mg (2-aminofluorene, pH 7.4, 37°C) [Helicobacter pylori]; 0.00000001 µmol/min/mg (strain K-12, 4-aminosalicylic acid, pH 7.4, 37°C) [Escherichia coli]; 0.000000014 µmol/min/mg (strain YG1024, p-aminobenzoic acid, pH 7.4, 37°C) [Salmonella enterica subsp. enterica serovar Typhimurium]; 0.00000002 µmol/min/mg (4-aminosalicylic acid, pH 7.4, 37°C) [Morganella morganii]; 0.00000002 µmol/min/mg (5-aminosalicylic acid, pH 7.4, 37°C) [Bacteroides sp.]; 0.00000002 µmol/min/mg (strain K-12, 2-aminofluorene, pH 7.4, 37°C) [Escherichia coli]; 0.00000004 µmol/min/mg (strain TA1538, 2-aminofluorene, pH 7.4, 37°C) [Salmonella enterica subsp. enterica serovar Typhimurium]; 0.00000005 µmol/min/mg (p-aminobenzoic acid, pH 7.4, 37°C) [Bacteroides sp.]; 0.00000005 µmol/min/mg (strain 54.8, 2-aminofluorene, pH 7.4, 37°C) [Escherichia coli]; 0.00000006 µmol/min/mg (isoform NAT 2, procainamide, pH 7.4, 37°C) [Homo sapiens]; 0.00000006 µmol/min/mg (strain 60.62, 2-aminofluorene, pH 7.4, 37°C) [Salmonella enterica subsp. enterica serovar Typhimurium]; 0.00000006 µmol/min/mg (strain TA98, 2-aminofluorene, pH 7.4, 37°C) [Salmonella enterica subsp. enterica serovar Typhimurium]; 0.000000075 µmol/min/mg (isoform NAT 2, 4-aminosalicylic acid, pH 7.4, 37°C) [Homo sapiens]; 0.00000009 µmol/min/mg (2-aminofluorene, pH 7.4, 37°C) [Citrobacter amalonaticus]; 0.00000009 µmol/min/mg (strain 54.8, 5-aminosalicylic acid, pH 7.4, 37°C) [Escherichia coli]; 0.0000001 µmol/min/mg (2-aminofluorene, pH 7.4, 37°C) [Citrobacter farmeri]; 0.0000001 µmol/min/mg (5-aminosalicylic acid, pH 7.4, 37°C) [Citrobacter amalonaticus]; 0.00000014 µmol/min/mg (2-aminofluorene, pH 7.4, 37°C) [Citrobacter freundii]; 0.00000014 µmol/min/mg (p-aminobenzoic acid, pH 7.4, 37°C) [Pseudomonas aeruginosa]; 0.00000015 µmol/min/mg (2-aminofluorene, pH 7.4, 37°C) [Klebsiella pneumoniae subsp. rhinoscleromatis]; 0.00000016 µmol/min/mg (2-aminofluorene, pH 7.4, 37°C) [Klebsiella oxytoca]; 0.00000016 µmol/min/mg (5-aminosalicylic acid, pH 7.4, 37°C) [Citrobacter freundii]; 0.00000027 µmol/min/mg (4-aminosalicylic acid, pH 7.4, 37°C) [Pseudomonas aeruginosa]
Specific activity: 0.00000027 µmol/min/mg (strain 60.62, 5-aminosalicylic acid, pH 7.4, 37°C) [Salmonella enterica subsp. enterica serovar Typhimurium]; 0.00000032 µmol/min/mg (2-aminofluorene, pH 7.4, 37°C) [Citrobacter koseri]; 0.00000033 µmol/min/mg (5-aminosalicylic acid, pH 7.4, 37°C) [Citrobacter farmeri]; 0.00000059 µmol/min/mg (5-aminosalicylic acid, pH 7.4, 37°C) [Citrobacter koseri]; 0.00000061 µmol/min/mg (5-aminosalicylic acid, pH 7.4, 37°C) [Klebsiella oxytoca]; 0.00000099 µmol/min/mg (isoform NAT 2, 2-aminofluorene, pH 7.4, 37°C) [Homo sapiens]; 0.00000106 µmol/min/mg (2-aminofluorene, pH 7.4, 37°C) [Pseudomonas aeruginosa]; 0.00000189 µmol/min/mg (isoform NAT 2, 5-aminosalicylic acid, pH 7.4, 37°C) [Homo sapiens]; 0.0000022 µmol/min/mg (5-aminosalicylic acid, pH 7.4, 37°C) [Pseudomonas aeruginosa]; 0.00000241 µmol/min/mg (isoform NAT 2, sulfamethazine, pH 7.4, 37°C) [Homo sapiens]; 0.00000568 µmol/min/mg (isoform NAT 1, procainamide, pH 7.4, 37°C) [Homo sapiens]; 0.0000083 µmol/min/mg (isoform NAT 1, sulfamethazine, pH 7.4, 37°C) [Homo sapiens]; 0.0000208 µmol/min/mg (strain YG1024, 5-aminosalicylic acid, pH 7.4, 37°C) [Salmonella enterica subsp. enterica serovar Typhimurium]; 0.0000275 µmol/min/mg (strain YG1024, 2-aminofluorene, pH 7.4, 37°C) [Salmonella enterica subsp. enterica serovar Typhimurium]; 0.00052 µmol/min/mg (isoform NAT 1, 2-aminofluorene, pH 7.4, 37°C) [Homo sapiens]; 0.00058 µmol/min/mg (isoform NAT 1, p-aminobenzoic acid, pH 7.4, 37°C) [Homo sapiens]; 0.00109 µmol/min/mg (isoform NAT 1, 4-aminosalicylic acid, pH 7.4, 37°C) [Homo sapiens]; 0.00117 µmol/min/mg (isoform NAT 1, 5-aminosalicylic acid, pH 7.4, 37°C) [Homo sapiens]
Cloning: expression in Escherichia coli [Homo sapiens]

Rodrigues-Lima, F.; Dupret, J.M. 3D Model of human arylamine N-acetyltransferase 2: structural basis of the slow acetylator phenotype of the R64Q variant and analysis of the active-site loop (2002), Biochem. Biophys. Res. Commun., 291, 116-123.
Organisms: Homo sapiens
Protein: NAT2 (P11245) (NAT2; isozyme NAT2)
Reaction and mechanism: acetyl-CoA + an arylamine = CoA + an N-acetylarylamine (a conserved active site loop is involved in substrate recognition, structure analysis, Ser125 in NAT2 is proximal to the catalytic triad and faces a passageway to the catalytic core)
Natural substrates and products: acetyl-CoA + an arylamine -> CoA + an N-acetylarylamine (NAT2 is responsible for the biotransformation of numerous arylamine drugs and carcinogens)
Substrates and products: acetyl-CoA + an arylamine -> CoA + an N-acetylarylamine
Cofactors: acetyl-CoA
Variants: R64Q (structural basis of the effects of the common genetic polymorphism on NAT2 activity, enzyme and active site structure analysis, phenotype, overview)
Subunits: construction of a high-quality model of a catalytic N-terminal region of NAT2, comprising residues 34-131, using the crystal structure of the Salmonella typhimurium NAT, PDB entry 1e2t, overview
Names used: NAT

Wang, H.; Liu, L.; Hanna, P.E.; Wagner, C.R. Catalytic mechanism of hamster arylamine N-acetyltransferase 2 (2005), Biochemistry, 44, 11295-11306.
Organisms: Mesocricetus auratus
Protein: NAT2 (P50293) (isozyme NAT2; isozyme NAT2)
Reaction and mechanism: acetyl-CoA + an arylamine = CoA + an N-acetylarylamine (ping pong reaction mechanism, the enzyme contains a strictly conserved a Cys-His-Asp catalytic triad, acetylation of the hamster NAT2 is dependent on a thiolate-imidazolium ion pair, Cys-S--His-ImH+, and not a general acid-base catalysis, a deacetylation mechanism dominated by nucleophilic attack of the thiol ester for arylamines)
Natural substrates and products: acetyl-CoA + an arylamine -> CoA + an N-acetylarylamine; the enzyme catalyzes an acetyl group transfer from AcCoA to primary arylamines, hydrazines, and hydrazides and play a very important role in the metabolism and bioactivation of drugs, carcinogens, and other xenobiotics
Substrates and products: 4-nitrophenyl acetate + 4-aminobenzoic acid -> 4-nitrophenol + N-acetyl-4-aminobenzoic acid; 4-nitrophenyl acetate + 4-nitroaniline -> 4-nitrophenol + N-acetyl-4-nitroaniline; 4-nitrophenyl acetate + anisidine -> 4-nitrophenol + N-acetyl-anisidine; 4-nitrophenyl acetate + N-(4-aminobenzoyl)-L-glutamate -> 4-nitrophenol + N-(4-acetylaminobenzoyl)-L-glutamate; acetyl-CoA + 4-aminobenzoic acid -> CoA + N-acetyl-4-aminobenzoic acid (preferred substrate); acetyl-CoA + 4-aminobenzoyl-L-glutamic acid -> CoA + 4-acetylaminobenzoyl-L-glutamic acid; acetyl-CoA + 4-nitroaniline -> CoA + N-acetyl-4-nitroaniline; acetyl-CoA + anisidine -> CoA + N-acetyl-anisidine; 4-aminobenzoic acid is the preferred substrate
Cofactors: acetyl-CoA
KM: steady-state kinetics, kinetic and isotope effect studies
kcat: 0.6 s-1 for 4-nitroaniline (pH 7.0, 25°C, with cofactor acetyl-CoA, recombinant wild-type enzyme); 76 s-1 for 4-aminobenzoyl glutamic acid (pH 7.0, 25°C, with cofactor acetyl-CoA, recombinant wild-type enzyme); 120 s-1 for 4-aminobenzoyl glutamic acid (pH 7.0, 25°C, with cofactor 4-nitrophenyl acetate, recombinant wild-type enzyme); 200 s-1 for 4-Aminobenzoic acid (pH 7.0, 25°C, with cofactor acetyl-CoA, recombinant wild-type enzyme); 260 s-1 for anisidine (pH 7.0, 25°C, with cofactor 4-nitrophenyl acetate, recombinant wild-type enzyme); 620 s-1 for 4-Aminobenzoic acid (pH 7.0, 25°C, with cofactor 4-nitrophenyl acetate, recombinant wild-type enzyme)
Variants: H107N (site-directed mutagenesis, no expression in Escherichia coli cells possible); H107Q (site-directed mutagenesis, no expression in Escherichia coli cells possible, insoluble inactive enzyme)
pH optimum: 7 (assay at)
pH range: 5.2-9 (pH profiles with cofactors acetyl-CoA and 4-nitrophenyl acetate, overview)
Temperature optimum: 25 °C (assay at)
Cloning: expression of wild-type and mutant NAT2 in Escherichia coli, the mutant variants are insoluble, inactive enzymes
Purification: recombinant wild-type and mutant NAT2 from Escherichia coli by anion exchange chromatography
Renaturation: recovery of 25-50% activity of the recombinant wild-type enzyme after expression in Escherichia coli
Names used: arylamine N-acetyltransferase 2; NAT